A compound

Properties
- Formula: C43H66N7O19P3S
- Exact mass: 1109.3347
- Mol weight: 1110.01

Reactions
- 3-Oxo-4,17-pregnadiene-20-carboxyl-CoA + H2O <=> this compound (R13473, EC 4.2.1.-)
- this compound <=> Androstenedione + Propanoyl-CoA (R13474, EC 4.1.3.-)

Pathways
- Steroid degradation (map00984)
- Microbial metabolism in diverse environments (map01120)

This compound is 17-Hydroxy-3-oxo-4-pregnene-20-carboxyl-CoA.
KEGG compound C23019
Also called: 17-Hydroxy-3-oxopregn-4-en-20-carboxy-CoA

Cross-references
- PubChem: 507530378
